*Cysteine Metabolism in Trypanosoma cruzi Dm28c
Subsystem of iIS312_Amastigote, a genome-scale metabolic model of Trypanosoma cruzi Dm28c. It holds 6 reactions and 4 genes.

1. 3-mercaptopyruvate sulfurtransferase (MCPST), EC 2.8.1.2
   H+ + Pyruvate + Thiocyanate => Hydrogen cyanide + Mercaptopyruvate  (cytosol)
   Genes: TCDM_01945

2. Serine O-acetyltransferase (SERAT), EC 2.3.1.30
   Acetyl-CoA + L-Serine <=> O-Acetyl-L-serine + Coenzyme A  (cytosol)
   Genes: TCDM_02781

3. O-acetyl-L-serine sulfhydrylase (SLCYSS), EC 2.5.1.47
   O-Acetyl-L-serine + Thiosulfate => Acetate + S-Sulfo-L-cysteine  (cytosol)
   Genes: TCDM_02303

4. Cysteine synthase (CYSS_2), EC 2.5.1.47, 2.5.1.65
   O-Acetyl-L-serine + Hydrogen sulfide => Acetate + L-Cysteine  (cytosol)
   Genes: TCDM_02303

5. Cysteinyl-tRNA synthetase (CYSTRS), EC 6.1.1.16, 6.1.1.15
   ATP C10H12N5O13P3 + L-Cysteine + TRNA(Cys) => AMP C10H12N5O7P + L-Cysteinyl-tRNA(Cys) + Diphosphate  (cytosol)
   Genes: TCDM_05846

6. Cysteine synthase (Thiosulfate) (AHSERL5i)
   O-Acetyl-L-serine + Reduced tryparedoxin + Thiosulfate => Acetate + L-Cysteine + H+ + Sulfite + Oxidized tryparedoxin  (cytosol)
   Genes: TCDM_02303